MNXR96302: Biomass SC4 bal

Reaction: 59.276 ADP + 59.305 phosphate = BIOMASS + 0.046 GMP + 0.0447 CMP + 0.0599 UMP + 0.4588 L-alanine + 0.2964 L-leucine + 0.0663 L-histidine + 0.1017 L-asparagine + 0.1647 L-proline + 6e-05 Phosphatidylcholine (yeast specific) + 0.0234 alpha,alpha-trehalose + 0.2862 L-lysine + 0.2975 L-aspartate + 0.1914 L-threonine + 0.2646 L-valine + 5.3e-05 Phosphatidyl 1D myo inositol (yeast specific) + 6e-06 Phosphatidate (yeast specific) + 0.0036 dTMP + 0.0024 dCMP + 0.2904 glycine + 0.1054 L-glutamine + 59.276 ATP + 0.0036 dAMP + 0.02 sulfate + 0.046 AMP + 0.1927 L-isoleucine + 0.8079 Mannan + 0.0024 dGMP + 0.1854 L-serine + 0.0066 L-cysteine + 0.5185 Glycogen + 0.0015 zymosterol + 0.0507 L-methionine + 0.1607 L-arginine + 0.3018 L-glutamate + 0.0007 ergosterol + 0.0284 L-tryptophan + 0.1339 L-phenylalanine + 0.102 L-tyrosine + 4.5e-05 Phosphatidylethanolamine (yeast specific) + 1.7e-05 Phosphatidylserine (yeast specific) + 1.1348 1 3 beta D Glucan + 6.6e-05 Triglyceride (yeast specific) + 59.276 H2O
Not balanced or not checked.
Compounds:
- ADP (MNXM40333; chebi:456216), C10H12N5O10P2, charge -3, SMILES NC1=NC=NC2=C1N=CN2[C@@H]1O[C@H](COP(=O)([O-])OP(=O)([O-])[O-])[C@@H](O)[C@H]1O
- phosphate (MNXM9; chebi:43474), HO4P, charge -2, SMILES [H]OP(=O)([O-])[O-]
- BIOMASS (BIOMASS; mnx:BIOMASS)
- GMP (MNXM1101285; chebi:58115), C10H12N5O8P, charge -2, SMILES NC1=NC2=C(N=CN2[C@@H]2O[C@H](COP(=O)([O-])[O-])[C@@H](O)[C@H]2O)C(=O)N1
- CMP (MNXM1103302; chebi:60377), C9H12N3O8P, charge -2, SMILES NC1=NC(=O)N([C@@H]2O[C@H](COP(=O)([O-])[O-])[C@@H](O)[C@H]2O)C=C1
- UMP (MNXM1104823; chebi:57865), C9H11N2O9P, charge -2, SMILES O=C1C=CN([C@@H]2O[C@H](COP(=O)([O-])[O-])[C@@H](O)[C@H]2O)C(=O)N1
- L-alanine (MNXM1105732; chebi:57972), C3H7NO2, charge 0, SMILES C[C@H]([NH3+])C(=O)[O-]
- L-leucine (MNXM1106761; chebi:57427), C6H13NO2, charge 0, SMILES CC(C)C[C@H]([NH3+])C(=O)[O-]
- L-histidine (MNXM1107769; chebi:57595), C6H9N3O2, charge 0, SMILES [NH3+][C@@H](CC1=CNC=N1)C(=O)[O-]
- L-asparagine (MNXM1107821; chebi:58048), C4H8N2O3, charge 0, SMILES NC(=O)C[C@H]([NH3+])C(=O)[O-]
- L-proline (MNXM114; chebi:60039), C5H9NO2, charge 0, SMILES O=C([O-])[C@@H]1CCC[NH2+]1
- Phosphatidylcholine (yeast specific) (MNXM12651; biggM:pc_SC)
- alpha,alpha-trehalose (MNXM1364185; chebi:16551), C12H22O11, charge 0, SMILES OC[C@H]1O[C@H](O[C@H]2O[C@H](CO)[C@@H](O)[C@H](O)[C@H]2O)[C@H](O)[C@@H](O)[C@@H]1O
- L-lysine (MNXM1364268; chebi:32551), C6H15N2O2, charge 1, SMILES [NH3+]CCCC[C@H]([NH3+])C(=O)[O-]
- L-aspartate (MNXM1364497; chebi:29991), C4H6NO4, charge -1, SMILES [NH3+][C@@H](CC(=O)[O-])C(=O)[O-]
- L-threonine (MNXM142; chebi:57926), C4H9NO3, charge 0, SMILES C[C@@H](O)[C@H]([NH3+])C(=O)[O-]
- L-valine (MNXM199; chebi:57762), C5H11NO2, charge 0, SMILES CC(C)[C@H]([NH3+])C(=O)[O-]
- Phosphatidyl 1D myo inositol (yeast specific) (MNXM2273; biggM:ptd1ino_SC)
- Phosphatidate (yeast specific) (MNXM2554; biggM:pa_SC)
- dTMP (MNXM257; chebi:63528), C10H13N2O8P, charge -2, SMILES CC1=CN([C@H]2C[C@H](O)[C@@H](COP(=O)([O-])[O-])O2)C(=O)NC1=O
- dCMP (MNXM266; chebi:57566), C9H12N3O7P, charge -2, SMILES NC1=NC(=O)N([C@H]2C[C@H](O)[C@@H](COP(=O)([O-])[O-])O2)C=C1
- glycine (MNXM29; chebi:57305), C2H5NO2, charge 0, SMILES [NH3+]CC(=O)[O-]
- L-glutamine (MNXM37; chebi:58359), C5H10N2O3, charge 0, SMILES NC(=O)CC[C@H]([NH3+])C(=O)[O-]
- ATP (MNXM3; chebi:30616), C10H12N5O13P3, charge -4, SMILES NC1=NC=NC2=C1N=CN2[C@@H]1O[C@H](COP(=O)([O-])OP(=O)([O-])OP(=O)([O-])[O-])[C@@H](O)[C@H]1O
- dAMP (MNXM432; chebi:58245), C10H12N5O6P, charge -2, SMILES NC1=NC=NC2=C1N=CN2[C@H]1C[C@H](O)[C@@H](COP(=O)([O-])[O-])O1
- sulfate (MNXM58; chebi:16189), O4S, charge -2, SMILES O=S(=O)([O-])[O-]
- AMP (MNXM728294; chebi:456215), C10H12N5O7P, charge -2, SMILES NC1=NC=NC2=C1N=CN2[C@@H]1O[C@H](COP(=O)([O-])[O-])[C@@H](O)[C@H]1O
- L-isoleucine (MNXM728337; chebi:58045), C6H13NO2, charge 0, SMILES CC[C@H](C)[C@H]([NH3+])C(=O)[O-]
- Mannan (MNXM732280; biggM:mannan)
- dGMP (MNXM736654; chebi:57673), C10H12N5O7P, charge -2, SMILES NC1=NC2=C(N=CN2[C@H]2C[C@H](O)[C@@H](COP(=O)([O-])[O-])O2)C(=O)N1
- L-serine (MNXM737787; chebi:33384), C3H7NO3, charge 0, SMILES [NH3+][C@@H](CO)C(=O)[O-]
- L-cysteine (MNXM738068; chebi:35235), C3H7NO2S, charge 0, SMILES [NH3+][C@@H](CS)C(=O)[O-]
- Glycogen (MNXM738130; biggM:glycogen), C24H42O21, charge 0, SMILES OCC1OC(OC2C(CO)OC(OC3C(CO)OC(OC4C(CO)OC(O)C(O)C4O)C(O)C3O)C(O)C2O)C(O)C(O)C1O
- zymosterol (MNXM738369; chebi:18252), C27H44O, charge 0, SMILES CC(C)=CCC[C@@H](C)[C@H]1CC[C@H]2C3=C(CC[C@]12C)[C@@]1(C)CC[C@H](O)C[C@@H]1CC3
- L-methionine (MNXM738804; chebi:57844), C5H11NO2S, charge 0, SMILES CSCC[C@H]([NH3+])C(=O)[O-]
- L-arginine (MNXM739527; chebi:32682), C6H15N4O2, charge 1, SMILES NC(=[NH2+])NCCC[C@H]([NH3+])C(=O)[O-]
- L-glutamate (MNXM741173; chebi:29985), C5H8NO4, charge -1, SMILES [NH3+][C@@H](CCC(=O)[O-])C(=O)[O-]
- ergosterol (MNXM741449; chebi:16933), C28H44O, charge 0, SMILES CC(C)[C@@H](C)/C=C/[C@@H](C)[C@H]1CC[C@H]2C3=CC=C4C[C@@H](O)CC[C@]4(C)[C@H]3CC[C@]12C
- L-tryptophan (MNXM741553; chebi:57912), C11H12N2O2, charge 0, SMILES [NH3+][C@@H](CC1=CNC2=C1C=CC=C2)C(=O)[O-]
- L-phenylalanine (MNXM741664; chebi:58095), C9H11NO2, charge 0, SMILES [NH3+][C@@H](CC1=CC=CC=C1)C(=O)[O-]
- L-tyrosine (MNXM76; chebi:58315), C9H11NO3, charge 0, SMILES [NH3+][C@@H](CC1=CC=C(O)C=C1)C(=O)[O-]
- Phosphatidylethanolamine (yeast specific) (MNXM90651; biggM:pe_SC)
- Phosphatidylserine (yeast specific) (MNXM90655; biggM:ps_SC)
- 1 3 beta D Glucan (MNXM91349; biggM:13BDglcn)
- Triglyceride (yeast specific) (MNXM93970; biggM:triglyc_SC)
- H2O (WATER; mnx:WATER), H2O, charge 0, SMILES [H]O[H]

The same reaction in each source database:
- BiGG BIOMASS_SC4_bal (Biomass SC4 bal): 59.276 ADP C10H12N5O10P2 + 58.7162 H+ + 59.305 Phosphate = BIOMASS + 0.4588 L-Alanine + 0.046 AMP C10H12N5O7P + 0.1607 L-Arginine + 0.1017 L-Asparagine + 0.2975 L-Aspartate + 59.276 ATP C10H12N5O13P3 + 0.0447 CMP C9H12N3O8P + 0.0066 L-Cysteine + 0.0036 DAMP C10H12N5O6P + 0.0024 DCMP C9H12N3O7P + 0.0024 DGMP C10H12N5O7P + 0.0036 DTMP C10H13N2O8P + 0.1054 L-Glutamine + 0.3018 L-Glutamate + 0.2904 Glycine + 0.5185 Glycogen C6H10O5 + 0.046 GMP C10H12N5O8P + 59.276 H2O H2O + 0.0663 L-Histidine + 0.1927 L-Isoleucine + 0.2964 L-Leucine + 0.2862 L-Lysine + 0.0507 L-Methionine + 0.1339 L-Phenylalanine + 0.1647 L-Proline + 0.1854 L-Serine + 0.02 Sulfate + 0.1914 L-Threonine + 0.0234 Trehalose + 0.0284 L-Tryptophan + 0.102 L-Tyrosine + 0.0599 UMP C9H11N2O9P + 0.2646 L-Valine + 1.1348 1 3 beta D Glucan C6H10O5 + 0.0007 Ergosterol C28H44O + 0.8079 Mannan C6H10O5 + 6e-06 Phosphatidate  yeast specific C3540H6544O800P100 + 6e-05 Phosphatidylcholine  yeast specific C4040H7844N100O800P100 + 4.5e-05 Phosphatidylethanolamine  yeast specific C3740H7244N100O800P100 + 1.7e-05 Phosphatidylserine  yeast specific C3840H7144N100O1000P100 + 5.3e-05 Phosphatidyl 1D myo inositol  yeast specific C4140H7644O1300P100 + 6.6e-05 Triglyceride  yeast specific C5160H9566O600 + 0.0015 Zymosterol C27H44O
